KEMPEMA_SA-JA-ET-DEFENSE-SLWF_UP
Arabidopsis thaliana, PlantGSEA

Up-expression of SA-, JA-, and ET-defense and -biosynthesis pathway genes in response to SLWF second- and third-instar feeding (Table 2 PubmedID:17189325)

Collection: Literature

Genes (26):
- AHBP-1B (bZIP transcription factor family protein)
- AOC3 (allene oxide cyclase 3)
- AOS (allene oxide synthase)
- BGL2 (beta-1,3-glucanase 2)
- COI1 (RNI-like superfamily protein)
- EDR1 (Protein kinase superfamily protein)
- EDS1 (alpha/beta-Hydrolases superfamily protein)
- EDS16 (ADC synthase superfamily protein)
- EDS5 (MATE efflux family protein)
- EIN2 (NRAMP metal ion transporter family protein)
- EIN3 (Ethylene insensitive 3 family protein)
- ERF1 (ethylene response factor 1)
- ETR1 (Signal transduction histidine kinase, hybrid-type, ethylene sensor)
- JAR1 (Auxin-responsive GH3 family protein)
- LOX2 (lipoxygenase 2)
- MPK4 (MAP kinase 4)
- NIMIN1 (NIM1-interacting 1)
- NPR1 (regulatory protein (NPR1))
- OPR3 (oxophytodienoate-reductase 3)
- PAD4 (alpha/beta-Hydrolases superfamily protein)
- PLDALPHA1 (phospholipase D alpha 1)
- PR1 (pathogenesis-related protein 1)
- PR4 (pathogenesis-related 4)
- PR5 (pathogenesis-related protein 5)
- THI2.1 (thionin 2.1)
- WRKY70 (WRKY DNA-binding protein 70)
